A KEGG reference pathway (all organisms)

Reaction sequence 1:
Step 1: Biphenyl => cis-2,3-Dihydro-2,3-dihydroxybiphenyl. Reaction R05263: Biphenyl + Oxygen + NADH + H+ <=> cis-2,3-Dihydro-2,3-dihydroxybiphenyl + NAD+ [EC 1.14.12.18]. Catalysed by biphenyl 2,3-dioxygenase subunit alpha (bphAa, bphA1, K08689); biphenyl 2,3-dioxygenase subunit beta (bphAb, bphA2, K15750); biphenyl 2,3-dioxygenase ferredoxin component (bphAc, bphA3, K18087); biphenyl 2,3-dioxygenase ferredoxin reductase component (bphAd, bphA4, K18088). Alternatively: Reaction R05264: Biphenyl + Oxygen + NADPH + H+ <=> cis-2,3-Dihydro-2,3-dihydroxybiphenyl + NADP+ [EC 1.14.12.18]. Catalysed by biphenyl 2,3-dioxygenase subunit alpha (bphAa, bphA1, K08689); biphenyl 2,3-dioxygenase subunit beta (bphAb, bphA2, K15750); biphenyl 2,3-dioxygenase ferredoxin component (bphAc, bphA3, K18087); biphenyl 2,3-dioxygenase ferredoxin reductase component (bphAd, bphA4, K18088).
Step 2: cis-2,3-Dihydro-2,3-dihydroxybiphenyl => Biphenyl-2,3-diol. Reaction R05239: cis-2,3-Dihydro-2,3-dihydroxybiphenyl + NAD+ <=> Biphenyl-2,3-diol + NADH + H+ [EC 1.3.1.56]. Catalysed by cis-2,3-dihydrobiphenyl-2,3-diol dehydrogenase (bphB, K08690).
Step 3: Biphenyl-2,3-diol => 2-Hydroxy-6-oxo-6-phenylhexa-2,4-dienoate. Reaction R03462: Biphenyl-2,3-diol + Oxygen <=> 2-Hydroxy-6-oxo-6-phenylhexa-2,4-dienoate [EC 1.13.11.39]. Catalysed by biphenyl-2,3-diol 1,2-dioxygenase (bphC, K00462).
Step 4: 2-Hydroxy-6-oxo-6-phenylhexa-2,4-dienoate => 2-Hydroxy-2,4-pentadienoate + Benzoate. Reaction R02606: 2-Hydroxy-6-oxo-6-phenylhexa-2,4-dienoate + H2O <=> Benzoate + 2-Hydroxy-2,4-pentadienoate [EC 3.7.1.8]. Catalysed by 2,6-dioxo-6-phenylhexa-3-enoate hydrolase (bphD, K10222).
Step 5: New starting compound: 4-Chlorobiphenyl => cis-2,3-Dihydro-2,3-dihydroxy-4'-chlorobiphenyl. Reaction R05261: 4-Chlorobiphenyl + Oxygen + NADH + H+ <=> cis-2,3-Dihydro-2,3-dihydroxy-4'-chlorobiphenyl + NAD+ [EC 1.14.12.18]. Catalysed by biphenyl 2,3-dioxygenase subunit alpha (bphAa, bphA1, K08689); biphenyl 2,3-dioxygenase subunit beta (bphAb, bphA2, K15750); biphenyl 2,3-dioxygenase ferredoxin component (bphAc, bphA3, K18087); biphenyl 2,3-dioxygenase ferredoxin reductase component (bphAd, bphA4, K18088). Alternatively: Reaction R05262: 4-Chlorobiphenyl + Oxygen + NADPH + H+ <=> cis-2,3-Dihydro-2,3-dihydroxy-4'-chlorobiphenyl + NADP+ [EC 1.14.12.18]. Catalysed by biphenyl 2,3-dioxygenase subunit alpha (bphAa, bphA1, K08689); biphenyl 2,3-dioxygenase subunit beta (bphAb, bphA2, K15750); biphenyl 2,3-dioxygenase ferredoxin component (bphAc, bphA3, K18087); biphenyl 2,3-dioxygenase ferredoxin reductase component (bphAd, bphA4, K18088).
Step 6: cis-2,3-Dihydro-2,3-dihydroxy-4'-chlorobiphenyl => 2,3-Dihydroxy-4'-chlorobiphenyl. Reaction R05241: cis-2,3-Dihydro-2,3-dihydroxy-4'-chlorobiphenyl + NAD+ <=> 2,3-Dihydroxy-4'-chlorobiphenyl + NADH + H+ [EC 1.3.1.56]. Catalysed by cis-2,3-dihydrobiphenyl-2,3-diol dehydrogenase (bphB, K08690).
Step 7: 2,3-Dihydroxy-4'-chlorobiphenyl => 2-Hydroxy-6-oxo-6-(4'-chlorophenyl)-hexa-2,4-dienoate. Reaction R05245: 2,3-Dihydroxy-4'-chlorobiphenyl + Oxygen <=> 2-Hydroxy-6-oxo-6-(4'-chlorophenyl)-hexa-2,4-dienoate [EC 1.13.11.39]. Catalysed by biphenyl-2,3-diol 1,2-dioxygenase (bphC, K00462).
Step 8: 2-Hydroxy-6-oxo-6-(4'-chlorophenyl)-hexa-2,4-dienoate => 2-Hydroxy-2,4-pentadienoate + 4-Chlorobenzoate. Reaction R05359: 2-Hydroxy-6-oxo-6-(4'-chlorophenyl)-hexa-2,4-dienoate + H2O <=> 4-Chlorobenzoate + 2-Hydroxy-2,4-pentadienoate [EC 3.7.1.8]. Catalysed by 2,6-dioxo-6-phenylhexa-3-enoate hydrolase (bphD, K10222).

Reaction sequence 2:
Step 1: Carbazole => 2'-Aminobiphenyl-2,3-diol. Reaction R05414: Carbazole + Oxygen + NADH + H+ <=> 2'-Aminobiphenyl-2,3-diol + NAD+ [EC 1.14.12.22]. Catalysed by carbazole 1,9a-dioxygenase (carAa, K15751); carbazole 1,9a-dioxygenase ferredoxin component (carAc, K15752); carbazole 1,9a-dioxygenase ferredoxin reductase component (carAd, K15753). Alternatively: Reaction R09512: Carbazole + NADPH + H+ + Oxygen <=> 2'-Aminobiphenyl-2,3-diol + NADP+ [EC 1.14.12.22]. Catalysed by carbazole 1,9a-dioxygenase (carAa, K15751); carbazole 1,9a-dioxygenase ferredoxin component (carAc, K15752); carbazole 1,9a-dioxygenase ferredoxin reductase component (carAd, K15753).
Step 2: 2'-Aminobiphenyl-2,3-diol => 2-Hydroxy-6-oxo-(2'-aminophenyl)-hexa-2,4-dienoate. Reaction R05415: 2'-Aminobiphenyl-2,3-diol + Oxygen <=> 2-Hydroxy-6-oxo-(2'-aminophenyl)-hexa-2,4-dienoate [EC 1.13.11.-]. Catalysed by 2'-aminobiphenyl-2,3-diol 1,2-dioxygenase, small subunit (carBa, K15754); 2'-aminobiphenyl-2,3-diol 1,2-dioxygenase, large subunit (carBb, K15755).
Step 3: 2-Hydroxy-6-oxo-(2'-aminophenyl)-hexa-2,4-dienoate => 2-Hydroxy-2,4-pentadienoate + Anthranilate. Reaction R05365: 2-Hydroxy-6-oxo-(2'-aminophenyl)-hexa-2,4-dienoate + H2O <=> 2-Hydroxy-2,4-pentadienoate + Anthranilate [EC 3.7.1.13]. Catalysed by 2-hydroxy-6-oxo-6-(2'-aminophenyl)hexa-2,4-dienoate hydrolase (carC, K15756).

Further reactions:
2-Hydroxy-2,4-pentadienoate => 4-Hydroxy-2-oxopentanoate. Reaction R02601: 2-Hydroxy-2,4-pentadienoate + H2O <=> 4-Hydroxy-2-oxopentanoate [EC 4.2.1.80]. Catalysed by 2-keto-4-pentenoate hydratase (mhpD, K02554); 2-oxopent-4-enoate/cis-2-oxohex-4-enoate hydratase (bphH, xylJ, K18364). Genes: E. coli mhpD.
4-Hydroxy-2-oxopentanoate => Pyruvate + Acetaldehyde. Reaction R00750: Acetaldehyde + Pyruvate <=> 4-Hydroxy-2-oxopentanoate [EC 4.1.3.39]. Catalysed by 4-hydroxy 2-oxovalerate aldolase (mhpE, K01666); 4-hydroxy-2-oxovalerate/4-hydroxy-2-oxohexanoate aldolase (bphI, xylK, K18365). Genes: E. coli mhpE.
Acetaldehyde => Acetyl-CoA. Reaction R00228: Acetaldehyde + CoA + NAD+ <=> Acetyl-CoA + NADH + H+ [EC 1.2.1.10]. Catalysed by acetaldehyde dehydrogenase (mhpF, K04073); acetaldehyde/propanal dehydrogenase (bphJ, xylQ, K18366). Genes: E. coli mhpF.
DDT => 1,1-Dichloro-2,2-bis(4-chlorophenyl)ethylene. Reaction R04522: DDT <=> 1,1-Dichloro-2,2-bis(4-chlorophenyl)ethylene + Hydrochloric acid [EC 4.5.1.1]. Catalysed by DDT-dehydrochlorinase (dhl1, K22678).
1,1-Dichloro-2,2-bis(4-chlorophenyl)ethylene => cis-3-[2,2-Dichloro-1-(4-chlorophenyl)vinyl]-6-chlorocyclohexa-3,5-diene-1,2-diol. Reaction R05475: 1,1-Dichloro-2,2-bis(4-chlorophenyl)ethylene + NADH + H+ + Oxygen <=> cis-3-[2,2-Dichloro-1-(4-chlorophenyl)vinyl]-6-chlorocyclohexa-3,5-diene-1,2-diol + NAD+ [EC 1.14.12.-]. Catalysed by biphenyl 2,3-dioxygenase subunit alpha (bphAa, bphA1, K08689); biphenyl 2,3-dioxygenase subunit beta (bphAb, bphA2, K15750); biphenyl 2,3-dioxygenase ferredoxin component (bphAc, bphA3, K18087); biphenyl 2,3-dioxygenase ferredoxin reductase component (bphAd, bphA4, K18088).
cis-3-[2,2-Dichloro-1-(4-chlorophenyl)vinyl]-6-chlorocyclohexa-3,5-diene-1,2-diol => 1,1-Dichloro-2-(dihydroxy-4'-chlorophenyl)-2-(4'-chlorophenyl)ethylene. Reaction R12025: cis-3-[2,2-Dichloro-1-(4-chlorophenyl)vinyl]-6-chlorocyclohexa-3,5-diene-1,2-diol + NAD+ <=> 1,1-Dichloro-2-(dihydroxy-4'-chlorophenyl)-2-(4'-chlorophenyl)ethylene + NADH + H+ [EC 1.3.1.-]. Catalysed by cis-2,3-dihydrobiphenyl-2,3-diol/cis-2,3-dihydrodiol-DDE dehydrogenase (bphB, K22676).
1,1-Dichloro-2-(dihydroxy-4'-chlorophenyl)-2-(4'-chlorophenyl)ethylene => 6-Oxo-2-hydroxy-7-(4'-chlorophenyl)-3,8,8-trichloroocta-2E,4E,7E-trienoate. Reaction R05256: 1,1-Dichloro-2-(dihydroxy-4'-chlorophenyl)-2-(4'-chlorophenyl)ethylene + Oxygen <=> 6-Oxo-2-hydroxy-7-(4'-chlorophenyl)-3,8,8-trichloroocta-2E,4E,7E-trienoate [EC 1.13.11.-]. Catalysed by biphenyl-2,3-diol 1,2-dioxygenase (bphC, K00462).
6-Oxo-2-hydroxy-7-(4'-chlorophenyl)-3,8,8-trichloroocta-2E,4E,7E-trienoate => 2-Hydroxy-3-chloropenta-2,4-dienoate + 2-(4'-Chlorophenyl)-3,3-dichloropropenoate. Reaction R05363: 6-Oxo-2-hydroxy-7-(4'-chlorophenyl)-3,8,8-trichloroocta-2E,4E,7E-trienoate + H2O <=> 2-(4'-Chlorophenyl)-3,3-dichloropropenoate + 2-Hydroxy-3-chloropenta-2,4-dienoate [EC 3.7.1.-]. Catalysed by 2,6-dioxo-6-phenylhexa-3-enoate/TCOA hydrolase (bphD, K22677).
Reaction R05474: 2-(4'-Chlorophenyl)-3,3-dichloropropenoate <=> 4-Chlorophenylacetate.
Dibenzofuran => 2,2',3-Trihydroxybiphenyl. Reaction R05434: Dibenzofuran + Oxygen + NADH + H+ <=> 2,2',3-Trihydroxybiphenyl + NAD+ [EC 1.14.12.-]. Catalysed by dibenzofuran dioxygenase subunit alpha (dbfA1, K14599); dibenzofuran dioxygenase subunit beta (dbfA2, K14600); dibenzofuran dioxygenase subunit alpha (dxnA1, K22715); dibenzofuran dioxygenase subunit beta (dxnA2, K22716).
2,2',3-Trihydroxybiphenyl => 2-Hydroxy-6-oxo-6-(2-hydroxyphenyl)-hexa-2,4-dienoate. Reaction R05411: 2,2',3-Trihydroxybiphenyl + Oxygen <=> 2-Hydroxy-6-oxo-6-(2-hydroxyphenyl)-hexa-2,4-dienoate [EC 1.13.11.-]. Catalysed by 2,2',3-trihydroxybiphenyl dioxygenase (dbfB, K15749).
2-Hydroxy-6-oxo-6-(2-hydroxyphenyl)-hexa-2,4-dienoate => 2-Hydroxy-2,4-pentadienoate + Salicylate. Reaction R05360: 2-Hydroxy-6-oxo-6-(2-hydroxyphenyl)-hexa-2,4-dienoate + H2O <=> Salicylate + 2-Hydroxy-2,4-pentadienoate [EC 3.7.1.-]. Catalysed by 2-hydroxy-6-oxo-6-(2-hydroxyphenoxy)-hexa-2,4-dienoate hydrolase (dxnB, K22717).
Salicylate => Catechol. Reaction R00818: Salicylate + Oxygen + NADH + H+ <=> Catechol + CO2 + NAD+ + H2O [EC 1.14.13.1]. Catalysed by salicylate hydroxylase (K00480).
Dibenzo-p-dioxin => 2,2',3-Trihydroxydiphenylether. Reaction R05439: Dibenzo-p-dioxin + Oxygen + NADH + H+ <=> 2,2',3-Trihydroxydiphenylether + NAD+ [EC 1.14.12.-]. Catalysed by dibenzofuran dioxygenase subunit alpha (dbfA1, K14599); dibenzofuran dioxygenase subunit beta (dbfA2, K14600); dibenzofuran dioxygenase subunit alpha (dxnA1, K22715); dibenzofuran dioxygenase subunit beta (dxnA2, K22716).
2,2',3-Trihydroxydiphenylether => 2-Hydroxy-6-oxo-6-(2-hydroxyphenoxy)-hexa-2,4-dienoate. Reaction R05413: 2,2',3-Trihydroxydiphenylether + Oxygen <=> 2-Hydroxy-6-oxo-6-(2-hydroxyphenoxy)-hexa-2,4-dienoate [EC 1.13.11.-]. Catalysed by 2,2',3-trihydroxybiphenyl dioxygenase (dbfB, K15749).
2-Hydroxy-6-oxo-6-(2-hydroxyphenoxy)-hexa-2,4-dienoate => Catechol + 2-Hydroxymuconate. Reaction R05361: 2-Hydroxy-6-oxo-6-(2-hydroxyphenoxy)-hexa-2,4-dienoate + H2O <=> 2-Hydroxymuconate + Catechol [EC 3.7.1.-]. Catalysed by 2-hydroxy-6-oxo-6-(2-hydroxyphenoxy)-hexa-2,4-dienoate hydrolase (dxnB, K22717).
Reaction R03966: 2-Hydroxymuconate <=> gamma-Oxalocrotonate [EC 5.3.2.6]. Catalysed by 4-oxalocrotonate tautomerase (praC, xylH, K01821). Genes: E. coli pptA.
gamma-Oxalocrotonate => 2-Hydroxy-2,4-pentadienoate. Reaction R02602: gamma-Oxalocrotonate <=> 2-Hydroxy-2,4-pentadienoate + CO2 [EC 4.1.1.77]. Catalysed by 2-oxo-3-hexenedioate decarboxylase (dmpH, xylI, K01617).
gamma-Oxalocrotonate => 4-Hydroxy-2-oxopentanoate. Reaction R04223: gamma-Oxalocrotonate + H2O <=> 4-Hydroxy-2-oxopentanoate + CO2 [EC 4.1.1.-].

Other compounds on the map:
2,3,7,8-Tetrachlorodibenzodioxin (C07557)
3,4,3',4'-Tetrachlorobiphenyl (C11057)
3,3',4,4',5-Pentachlorobiphenyl (C14573)
1,2,3,7,8-Pentachlorodibenzodioxin (C18099)
1,2,3,4,7,8-Hexachlorodibenzodioxin (C18100)
1,2,3,6,7,8-Hexachlorodibenzodioxin (C18101)
1,2,3,7,8,9-Hexachlorodibenzodioxin (C18102)
1,2,3,4,6,7,8-Heptachlorodibenzodioxin (C18103)
2,3,7,8-Tetrachlorodibenzofuran (C18104)
1,2,3,7,8-Pentachlorodibenzofuran (C18105)
2,3,4,7,8-Pentachlorodibenzofuran (C18106)
1,2,3,4,7,8-Hexachlorodibenzofuran (C18107)
1,2,3,7,8,9-Hexachlorodibenzofuran (C18108)
1,2,3,6,7,8-Hexachlorodibenzofuran (C18109)
2,3,4,6,7,8-Hexachlorodibenzofuran (C18110)
1,2,3,4,6,7,8-Heptachlorodibenzofuran (C18111)
1,2,3,4,7,8,9-Heptachlorodibenzofuran (C18112)
1,2,3,4,6,7,8,9-Octachlorodibenzofuran (C18113)
3,4,4',5-Tetrachlorobiphenyl (C18114)
3,4,5,3',4',5'-Hexachlorobiphenyl (C18115)
2,3,4,3',4'-Pentachlorobiphenyl (C18116)
2,3,4,4',5-Pentachlorobiphenyl (C18117)
2,3',4,4',5-Pentachlorobiphenyl (C18118)
2,3',4,4',5'-Pentachlorobiphenyl (C18119)
2,3,3',4,4',5-Hexachlorobiphenyl (C18120)
2,3,3',4,4',5'-Hexachlorobiphenyl (C18121)
2,3',4,4',5,5'-Hexachlorobiphenyl (C18122)
2,3,3',4,4',5,5'-Heptachlorobiphenyl (C18123)
1,2,3,4,6,7,8,9-Octachlorodibenzo-p-dioxin (C18180)

The pathway described above: Dioxin degradation
KEGG reference pathway map00621
Class: Metabolism > Xenobiotics biodegradation and metabolism

Dioxins and dioxin-like compounds, including PCDDs, PCDFs and PCBs, are persistent organic pollutants (POPs) that are resistant to environmental degradation. However, POPs can be degraded by certain microorganisms with acquisition of a novel set of enzymes, such as biphenyl degradation by Paraburkholderia xenovorans LB400 involving four novel enzymes encoded in operon-like structures. DDT, another POP, and carbazol are also known to be degraded in similar pathways.

Modules:
Biphenyl degradation, biphenyl => 2-oxopent-4-enoate + benzoate (M00543)
Carbazole degradation, carbazole => 2-oxopent-4-enoate + anthranilate (M00544)

Related pathways:
Citrate cycle (TCA cycle) (map00020)
Tyrosine metabolism (map00350)
Benzoate degradation (map00362)
Fluorobenzoate degradation (map00364)
Pyruvate metabolism (map00620)
Aminobenzoate degradation (map00627)

Cross-references:
UMBBD: dpd dbf bph cbp car ddt

References:
Nojiri H and Omori T. Molecular bases of aerobic bacterial degradation of dioxins: involvement of angular dioxygenation. Biosci Biotechnol Biochem 66:2001-16 (2002) doi:10.1271/bbb.66.2001
Jin S et al. Biodegradation of dibenzofuran by Janibacter terrae strain XJ-1. Curr Microbiol 53:30-6 (2006) doi:10.1007/s00284-005-0180-1
Nojiri H et al. Bacterial degradation of aromatic compounds via angular dioxygenation. J Gen Appl Microbiol 47:279-305 (2001) doi:10.2323/jgam.47.279
Kasuga K et al. Isolation and characterization of the genes encoding a novel oxygenase component of angular dioxygenase from the gram-positive dibenzofuran-degrader Terrabacter sp. strain DBF63. Biochem Biophys Res Commun 283:195-204 (2001) doi:10.1006/bbrc.2001.4763
Vezina J et al. Family shuffling of soil DNA to change the regiospecificity of Burkholderia xenovorans LB400 biphenyl dioxygenase. J Bacteriol 189:779-88 (2007) doi:10.1128/JB.01267-06
Ouchiyama N et al. Cloning and nucleotide sequence of carbazole catabolic genes from Pseudomonas stutzeri strain OM1, isolated from activated sludge. J Gen Appl Microbiol 44:57-63 (1998) doi:10.2323/jgam.44.57
Sato SI et al. Cloning of genes involved in carbazole degradation of Pseudomonas sp. strain CA10: nucleotide sequences of genes and characterization of meta-cleavage enzymes and hydrolase. J Bacteriol 179:4841-9 (1997) PMID:9244273
Nguyen PA et al. Gene cluster and regulation system for 1,1-dichloro-2,2-bis(4-chlorophenyl)ethylene (DDE) degradation in Janibacter sp.  TYM3221. J Biosci Bioeng 116:91-100 (2013) doi:10.1016/j.jbiosc.2013.01.007
PubMed ids linked to this entry: 11322788, 12450109, 12483604, 12501294, 16775784, 17142386, 23415487, 9244273
